Chemistry, Applications, and Synthesis Methods of Indole Derivatives: A Comprehensive Review
Chemistry, Applications, and Synthesis Methods of Indole Derivatives: A Comprehensive Review. Raphael Silva Moratório de Moraes, et al. Chem Rec. 2025 Oct 08;25(12). PMC12706576, F3

Tryptophan oxidation through the kynurenine pathway (Route I); and Tryptophan metabolism via serotonin synthesis and degradation pathway (Route II)
